MNXR149144: 1,4-beta-D-glucan glucohydrolase

Reaction: D-glucose (MNXM1364061) + beta-D-cellohexaose (MNXM736496) = Celloheptaose (MNXM730818) + H2O (WATER)
Mass and charge balanced.
Compounds:
- D-glucose (MNXM1364061; chebi:4167), C6H12O6, charge 0, SMILES OC[C@H]1OC(O)[C@H](O)[C@@H](O)[C@@H]1O
- beta-D-cellohexaose (MNXM736496; chebi:49533), C36H62O31, charge 0, SMILES OC[C@H]1O[C@@H](O[C@H]2[C@H](O)[C@@H](O)[C@H](O[C@H]3[C@H](O)[C@@H](O)[C@H](O[C@H]4[C@H](O)[C@@H](O)[C@H](O[C@H]5[C@H](O)[C@@H](O)[C@H](O[C@H]6[C@H](O)[C@@H](O)[C@H](O)O[C@@H]6CO)O[C@@H]5CO)O[C@@H]4CO)O[C@@H]3CO)O[C@@H]2CO)[C@H](O)[C@@H](O)[C@@H]1O
- Celloheptaose (MNXM730818; chebi:3524), C42H72O36, charge 0, SMILES OC[C@H]1O[C@@H](O[C@H]2[C@H](O)[C@@H](O)[C@H](O[C@H]3[C@H](O)[C@@H](O)[C@H](O[C@H]4[C@H](O)[C@@H](O)[C@H](O[C@H]5[C@H](O)[C@@H](O)[C@H](O[C@H]6[C@H](O)[C@@H](O)[C@H](O[C@H]7[C@H](O)[C@@H](O)[C@H](O)O[C@@H]7CO)O[C@@H]6CO)O[C@@H]5CO)O[C@@H]4CO)O[C@@H]3CO)O[C@@H]2CO)[C@H](O)[C@@H](O)[C@@H]1O
- H2O (WATER; mnx:WATER), H2O, charge 0, SMILES [H]O[H]
EC numbers: 3.2.1.74 (glucan 1,4-beta-glucosidase)

The same reaction in each source database:
- KEGG R05141 (1,4-beta-D-glucan glucohydrolase): Celloheptaose + H2O <=> Cellohexaose + D-Glucose
